Shear stress reveals the mechanisms by which OA induces PICs and MMPs in human chondrocytes
Fluid shear stress-induced osteoarthritis: roles of cyclooxygenase-2 and its metabolic products in inducing the expression of proinflammatory cytokines and matrix metalloproteinases. Pu Wang, et al. FASEB J. 2013 Dec;27(12):4664-4677. PMC3834778, F4

Shear stress reveals the mechanisms by which OA induces PICs and MMPs in human chondrocytes. At the early stage of OA, shear stress mediates the development and progression of OA by inducing the expression of IL-6 and MMP-9 in human chondrocytes. Involvement of COX-2 and its derived PGE2 is implicated in the production of IL-6 and MMP-9, which is mediated by PI3-K-, ERK1/2-, PKA- and JNK-activated NF-κB pathways. In contrast, the apoptotic mechanism shows its effect on the physiopathology of OA at the late stage. Plk1 and Plk3 play pivotal roles in mediating chondrocytic apoptosis via a p53-dependent pathway.

Automatic matches of the figure's words to Homo sapiens gene names (unchecked): TLR4, FAS, PLK1, PLK3
